# DMPK
Organism: Homo sapiens
Source: kinase.com, family

Members (7):
1. CDC42BPA, CDC42BPB, CDC42BPG, CIT, DMPK, ROCK1, ROCK2